# Free fatty acid receptors
Organism: Homo sapiens
Source: scConnect, family

Members (5):
- FFAR1, FFAR2, FFAR3, FFAR4, GPR42